Metabolic pathway of the fatty acid into TGL storage and Beta-oxidation in hepatocytes
Evaluation of the Potential Risk of Drugs to Induce Hepatotoxicity in Human—Relationships between Hepatic Steatosis Observed in Non-Clinical Toxicity Study and Hepatotoxicity in Humans-. Keisuke Goda, et al. Int J Mol Sci. 2017 Apr;18(4):810. PMC5412394, F8

Metabolic pathway of the fatty acid into TGL storage and β-oxidation in hepatocytes.

Possible Homo sapiens genes, matched automatically to the figure's text: ACSL4, ACSL6, ACSL5, ACSL3, ACSL1, CALD1
